pdh
Metabolism Regulation Maps. Organism: Homo sapiens.

Steps:
1. PDHA1:PDHB:DLAT:DLD [MITOCHONDRION] => PDHA1 {phosphorylated}:PDHB:DLAT:DLD [MITOCHONDRION] (catalysed by PDK [MITOCHONDRION]; inhibited by pyruvate [MITOCHONDRION], dichloroacetate [MITOCHONDRION]; stimulated by acetyl-CoA [MITOCHONDRION], NADH [MITOCHONDRION])
2. PDHA1 {phosphorylated}:PDHB:DLAT:DLD [MITOCHONDRION] => PDHA1:PDHB:DLAT:DLD [MITOCHONDRION] (catalysed by PDP [MITOCHONDRION]; stimulated by Ca2+ [MITOCHONDRION])
3. pyruvate [MITOCHONDRION] + CoA [MITOCHONDRION] + NAD+ [MITOCHONDRION] => acetyl-CoA [MITOCHONDRION] + CO2 [MITOCHONDRION] + NADH [MITOCHONDRION] (catalysed by PDHA1:PDHB:DLAT:DLD [MITOCHONDRION]; inhibited by acetyl-CoA [MITOCHONDRION], NADH [MITOCHONDRION])

Genes: PDHA1, PDHB, DLAT, DLD, PDK1, PDK2, PDK3, PDK4, PDP1, PDP2

Small molecules and drugs: pyruvate, CoA, NAD+, CO2, NADH, acetyl-CoA, Ca2+, dichloroacetate